citronellol degradation

Source: MetaCyc pathway diagram

Identifier: PWY-6670

Processes:
1. A + citronellol => citronellal + A(H2)
2. A + H2O + citronellal => A(H2) + citronellate + H+
3. citronellate + ATP + coenzyme A => AMP + diphosphate + citronellyll-CoA
4. A + citronellyll-CoA => A(H2) + cis-geranyl-CoA
   catalysed by: AtuD
